yunG to yunC operon
Bacillus subtilis 168, SubtiWiki

Genes in order:
1. yunG (BSU_32400): unknown
2. yunF (BSU_32390): unknown
3. yunE (BSU_32380): unknown
4. yunD (BSU_32370): unknown
5. yunC (BSU_32360): unknown
